Quercus bark (JP18)
KEGG drug D06912
Also called: Quercus acutissima bark; Quercus cortex; Bokusoku; Oak bark

Properties:
Source: Quercus acutissima, Quercus serrata, Quercus mongolica var. crispula, Quercus variabilis
Component: Tannic acid, Quercitrin, Starch, Sucrose, Fat

Efficacy:
Astringent, Disinfectant

Classification:
Therapeutic category of drugs in Japan > 5  Crude drugs and Chinese medicine formulations > 51  Crude drugs > 510  Crude drugs > 5100  Crude drugs
Risk category of Japanese OTC drugs > Second-class OTC drugs > Crude drugs > Oak bark
Risk category of Japanese OTC drugs > Third-class OTC drugs > Crude drugs > Oak
Risk category of Japanese OTC drugs > Third-class OTC drugs > Crude drugs > Quercus bark
Traditional Chinese Medicine in Japan > Crude drugs > Drugs for blood > Drugs for removing blood stasis
Traditional Chinese Medicine in Japan > Crude drugs > Drugs for external use > Drugs for external use
Crude drugs > Dicot plants: rosids > Fagaceae (beech family)
Drugs listed in the Japanese Pharmacopoeia > Crude drugs

Comment:
Fagaceae (beech family) Quercus acutissima or other related species bark; Standards for non-pharmacopoeial crude drugs
Therapeutic category: 5100
Product: D06912<JP>

Cross-references:
PubChem: 51091254
